Complex: SLC12A2 homodimer
Species: Homo sapiens
Database: CORUM
Description: The electroneutral Na+-, K+-Cl- cotransporters NKCC1 (encoded by the SLC12A2 gene) and NKCC2 (SLC12A1 gene) belong to the Na+-dependent subgroup of solute carrier 12 (SLC12) family of transporters. They mediate the electroneutral movement of Na+ and K+, tightly coupled to the movement of Cl- across cell membranes. As they use the energy of the ion gradients generated by the Na+/K+-ATPase to transport Na+, K+, and Cl- from the outside to the inside of a cell, they are considered secondary active transport mechanisms (PMID: 24097229).
Functions: sodium:potassium:chloride symporter activity; monoatomic ion transmembrane transport; sodium ion transmembrane transport; chloride transmembrane transport; potassium ion import across plasma membrane
Drugs: NKCC2/NKCC1 (SLC12A1/SLC12A2) selectivity of loop diuretic drugs (bumetanide, piretanide and furosemide) as a function of the NKCC1 activated state was investigated. NKCC2 activity was measured in isolated rat medullary thick ascending limb (mTAL) and NKCC1 in rat thymocytes and erythrocytes. When NKCC2 was compared with NKCC1at its activated state, all three diuretic drugs inhibited NKCC2 and NKCC1 with the same potency (bumetanide pIC50=6.48, 6.48 and 6.47; piretanide pIC50=5.97, 5.99 and 6.29; and furosemide pIC50=5.15, 5.04 and 5.21 for mTAL NKCC2, erythrocyte NKCC1 and thymocyte NKCC1, respectively) (PMID: 11882915).
Cell line: HEK 293 cells
Purification: cross-linking study; molecular sieving
Reference: PMID 10736171

Subunits (1):
- SLC12A2 (solute carrier family 12 member 2): Solute carrier family 12 member 2; 2 copies
